Text mining of the figure suggests these Homo sapiens genes: PCK1, POLR2A, NIT2, CGA, ZBTB21, HLF, CREM, CREB1, ATF1, NFYA, TLR2, TLR6, TLR1, TSSK4, TF, ATF2, BARX2, ATF7, NFIL3, KMT2B, EP300, CREB3L3, CEBPB, CREBBP, CRTC2, TP53, TRAF3, HDAC2, JUN, EGFR, SOX9

Caption: Network data improves the target prediction (a) and (b) predicted PPI essential for the functions of CREB1 generated from Pathway Commons and String website. (c) Metascape functional enrichment analysis and OV clinical relevance of CREB1-regulated DEGs. One term per cluster, colored by p values. Log10 (p) is the p value in log base 10.
Paper: Identification of Novel Biomarkers and Candidate Drug in Ovarian Cancer. Chia-Jung Li, et al. J Pers Med. 2021 Apr;11(4):316. PMC8073701, F5
Pathway figure: Identification of Novel Biomarkers and Candidate Drug in Ovarian Cancer
